Reaction: trans-beta-D-Glucosyl-2-hydroxycinnamate <=> cis-beta-D-Glucosyl-2-hydroxycinnamate
KEGG reaction R04686

Equation
trans-beta-D-Glucosyl-2-hydroxycinnamate <=> cis-beta-D-Glucosyl-2-hydroxycinnamate

Compounds
- trans-beta-D-Glucosyl-2-hydroxycinnamate (C05158, C15H18O8)
- cis-beta-D-Glucosyl-2-hydroxycinnamate (C05839, C15H18O8)

Substrate-product pairs
- trans-beta-D-Glucosyl-2-hydroxycinnamate / cis-beta-D-Glucosyl-2-hydroxycinnamate (RC01196)

Pathways
- Biosynthesis of various plant secondary metabolites (map00999)
- Biosynthesis of secondary metabolites (map01110)

Enzymes
- (EC 5.2.1.-)
